Pathway figure: Novel Copper(II) Indenoisoquinoline Complex Inhibits Topoisomerase I, Induces G2 Phase Arrest, and Autophagy in Three Adenocarcinomas
Paper: A Novel Copper(II) Indenoisoquinoline Complex Inhibits Topoisomerase I, Induces G2 Phase Arrest, and Autophagy in Three Adenocarcinomas. Caroline Molinaro, et al. Front Oncol. 2022;12:837373. PMC8908320, F8
Text mining of the figure suggests these Homo sapiens genes: CDC25C, TOP1, CDK1, ATR, ATM, MTOR

Caption: Deciphering of the molecular mechanisms of the novel copper(II) indenoisoquinoline complex WN197. WN197 inhibits topoisomerases I at low doses in a poison mode and forms a ternary complex with the topoisomerase and DNA, leading to strand breaks accumulation. Phosphorylated H2AX (γH2AX) localizes at the sites of DNA damage. The DNA damage response pathway is activated: ATM and ATR kinases are phosphorylated, and subsequently activate Chk1 and Chk2, leading to Cdc25C phosphorylation on serine 216 (S216), and to its binding to 14-3-3. Consequently, Cdk1 remains phosphorylated on tyrosine 15 (Y15), impeding the activation of the MPF (Cdk1/Cyclin B) and the phosphorylation of H3 on serine 10 (S10). Cancer cells arrest in the G2 phase of the cell cycle. The DDR also leads to an increase in p53 and p21 followed by an autophagic cell death characterized by the phosphorylation of RAPTOR on serine 792 (S792) in the mTORC1 complex, the synthesis of Beclin-1, the formation of LC3-II (complex LC3-I/PE (phosphatidylethanolamine)), and the degradation of p62.
